# (GlcN)1 (Man)4 (EtN)2 (P)2 (protein)1 (Cer)1 (Ino-P)1
KEGG glycan G13355

Properties
* Composition: (GlcN)1 (Man)4 (EtN)2 (P)2 (protein)1 (Cer)1 (Ino-P)1

Pathways
* Glycosylphosphatidylinositol (GPI)-anchor biosynthesis (map00563)
* Metabolic pathways (map01100)

References
* Kinoshita T and Fujita M. Biosynthesis of GPI-anchored proteins: special emphasis on GPI lipid remodeling. J Lipid Res 57:6-24 (2016) PMID:26563290
